Prediction of network pharmacology and molecular docking-based strategy to determine potential pharmacological mechanism of Liuwei Dihuang pill against tinnitus
Prediction of network pharmacology and molecular docking-based strategy to determine potential pharmacological mechanism of Liuwei Dihuang pill against tinnitus. Zhongbiao Wu, et al. Medicine (Baltimore). 2022 Nov 18;101(46):e31711. PMC9678611, F4

The HIF-1 signaling pathway (Note: Red pentagons are the interaction targets of Liuwei Dihuang Pill and tinnitus contained in the HIF-1 signaling pathway). HIF = hypoxia-inducible factor.

Automatic matches of the figure's words to Homo sapiens gene names (unchecked): TLR4, LDHA, NEB, DAO, VHL, C2, EPO, TF, FL1, F11, NOG, TFRC, ALDOA
Automatic matches of the figure's words to Mus musculus gene names (unchecked): olt, tor, Ldha, Neb, Dao, Vhl, tu, C2, Epo, F11, Nog, Ott, Tfrc, Hk, Aldoa
